alpha-methylhistamine
Danio rerio, Comparative Toxicogenomics Database, MeSH C069357

Alpha-methylhistamine binds to protein:
- hrh3 (PMID 10899947)

Interactions in context:
- clobenpropit inhibits the reaction [alpha-methylhistamine binds to HRH3 protein] (PMID 10899947)
- thioperamide inhibits the reaction [alpha-methylhistamine binds to HRH3 protein] (PMID 10899947)
